L-rhamnose metabolism in Escherichia coli (strain SE11)

Class: Carbohydrate metabolism

Member: L-rhamnose mutarotase, gene rhaM (ECSE_4189), UniProt B6I4P3, EC 5.1.3.32
  alpha-L-rhamnose = beta-L-rhamnose [RHEA:25584]
  Location: Cytoplasm
  Function: Involved in the anomeric conversion of L-rhamnose.
  Evidence for the pathway: by sequence model
